A KEGG ortholog group

Functional classification
  KEGG Orthology (KO) > Brite Hierarchies > Protein families: signaling and cellular processes > Domain-containing proteins not elsewhere classified
  Domain-containing proteins not elsewhere classified > PDZ domain-containing proteins > Other PDZ domain-containing proteins

This ortholog is PDZ domain-containing protein 2.
KEGG ortholog K24058
Symbol: PDZD2

Genes in model organisms
  Homo sapiens (human): PDZD2
  Mus musculus (house mouse): Pdzd2
  Rattus norvegicus (rat): Pdzd2
  Danio rerio (zebrafish): pdzd2

References
  Chaib H et al. Activated in prostate cancer: a PDZ domain-containing protein highly expressed in human primary prostate tumors. Cancer Res 61:2390-4 (2001)
